MNXR148851: alpha-N-acetylneuraminate alpha-2,8-sialyltransferase

Reaction: CMP (MNXM1103302) + GD2 (MNXM736168) = GM2 (MNXM727117) + CMP-N-acetylneuraminate (MNXM728327)
Not balanced or not checked.
Compounds:
- CMP (MNXM1103302; chebi:60377), C9H12N3O8P, charge -2, SMILES NC1=NC(=O)N([C@@H]2O[C@H](COP(=O)([O-])[O-])[C@@H](O)[C@H]2O)C=C1
- GD2 (MNXM736168; keggG:G00114)
- GM2 (MNXM727117; keggG:G00109)
- CMP-N-acetylneuraminate (MNXM728327; keggG:G10616)
EC numbers: 2.4.3.8 (alpha-N-acetylneuraminate alpha-2,8-sialyltransferase)

The same reaction in each source database:
- KEGG R06009: CMP-N-acetylneuraminate + GM2 <=> CMP + GD2
